MNXR135887: Lysophospholipase L2 (2-acylglycerophosphoglycerol, n-C14:1)

Reaction: sn-glycero-3-phospho-(1'-rac-glycerol) (MNXM1106891) + tetradecenoic acid (MNXM83847) = 2-Acyl-sn-glycero-3-phosphoglycerol tetradec-7-enoyl (MNXM146502) + H2O (WATER)
Not balanced or not checked.
Compounds:
- sn-glycero-3-phospho-(1'-rac-glycerol) (MNXM1106891; chebi:84515), C6H14O8P, charge -1, SMILES O=P([O-])(OCC(O)CO)OC[C@H](O)CO
- tetradecenoic acid (MNXM83847; chebi:36004), CHO2*, charge 0, SMILES [*]C(=O)O
- 2-Acyl-sn-glycero-3-phosphoglycerol tetradec-7-enoyl (MNXM146502; seedM:cpd15345)
- H2O (WATER; mnx:WATER), H2O, charge 0, SMILES [H]O[H]
EC numbers: 3.1.1.5 (lysophospholipase)

The same reaction in each source database:
- ModelSEED rxn08847 (Lysophospholipase L2 (2-acylglycerophosphoglycerol, n-C14:1); LPLIPAL2G141): H2O + 2-Acyl-sn-glycero-3-phosphoglycerol tetradec-7-enoyl = H+ + Glycerophosphoglycerol + tetradecenoate
